Curated chemical-gene interactions, Comparative Toxicogenomics Database
Organism: Danio rerio

The compound affects the localization of protein:
- ctnnb1 (PMID 22975441)

The compound results in increased expression of protein:
- ctnnb1 (PMID 22975441)

Interactions in context:
- the compound inhibits the reaction [[6-fluorotestosterone co-treated with Norgestrel] binds to and results in increased activity of AR protein] (PMID 33049310)
- [fluoranthene co-treated with chrysene co-treated with naphthalene co-treated with acenaphthene co-treated with the compound co-treated with fluorene co-treated with 2-methylnaphthalene] results in increased expression of CYP1A protein (PMID 29630969)
- [pyrene co-treated with fluoranthene co-treated with retene co-treated with benz(a)anthracene co-treated with chrysene co-treated with naphthalene co-treated with acenaphthene co-treated with the compound co-treated with fluorene] results in increased expression of CYP1A protein (PMID 29630969)
- the compound binds to and results in increased activity of ESR2B protein (PMID 33049310)
- the compound binds to and results in decreased activity of THRB protein (PMID 33049310)

Effects on cell and tissue processes:
- [the compound affects larval behavior] which affects chemosensory behavior (PMID 29094189)
- [pyrene co-treated with fluoranthene co-treated with retene co-treated with benz(a)anthracene co-treated with chrysene co-treated with naphthalene co-treated with acenaphthene co-treated with the compound co-treated with fluorene] results in decreased habituation (PMID 29630969)
- the compound affects larval behavior (PMID 29094189)
- [the compound affects larval behavior] which affects optomotor response (PMID 29094189)
- [[fluoranthene co-treated with chrysene co-treated with naphthalene co-treated with acenaphthene co-treated with the compound co-treated with fluorene co-treated with 2-methylnaphthalene] affects response to light stimulus] which affects motor behavior (PMID 29630969)
- [the compound affects response to light stimulus] which affects motor behavior (PMID 29630969)
- [[pyrene co-treated with fluoranthene co-treated with retene co-treated with benz(a)anthracene co-treated with chrysene co-treated with naphthalene co-treated with acenaphthene co-treated with the compound co-treated with fluorene] affects response to light stimulus] which affects motor behavior (PMID 29630969)
- [pyrene co-treated with fluoranthene co-treated with retene co-treated with benz(a)anthracene co-treated with chrysene co-treated with naphthalene co-treated with acenaphthene co-treated with the compound co-treated with fluorene] affects notochord development, in Notochord (PMID 29630969)
- [fluoranthene co-treated with chrysene co-treated with naphthalene co-treated with acenaphthene co-treated with the compound co-treated with fluorene co-treated with 2-methylnaphthalene] affects response to light stimulus (PMID 29630969)
- the compound affects response to light stimulus (PMID 29630969)
- [pyrene co-treated with fluoranthene co-treated with retene co-treated with benz(a)anthracene co-treated with chrysene co-treated with naphthalene co-treated with acenaphthene co-treated with the compound co-treated with fluorene] affects response to light stimulus (PMID 29630969)

Compound: phenanthrene (MeSH C031181)
